Organism: Haloferax volcanii (strain ATCC 29605 / DSM 3757 / JCM 8879 / NBRC 14742 / NCIMB 2012 / VKM B-1768 / DS2) (Halobacterium volcanii)

Member: Pentonolactonase XacC, gene xacC (HVO_B0030), UniProt D4GP31, EC 3.1.1.15, 3.1.1.68
  L-arabinono-1,4-lactone + H2O = L-arabinonate + H(+) [RHEA:16217] PMID:28854683
  D-xylono-1,4-lactone + H2O = D-xylonate + H(+) [RHEA:18341] PMID:28854683
  Cofactors: a divalent metal cation
  Function: Pentonolactonase involved in D-arabinose and D-xylose catabolism. Catalyzes the hydrolysis of both L-arabino-gamma-lactone and D-xylono-gamma-lactone to the corresponding acids. Can also hydrolyze D-galactono-gamma-lactone and D-glucono-delta-lactone.
  Evidence for the pathway: experimental (PMID:28854683)

Pathway: Carbohydrate degradation in Haloferax volcanii (strain ATCC 29605 / DSM 3757 / JCM 8879 / NBRC 14742 / NCIMB 2012 / VKM B-1768 / DS2) (Halobacterium volcanii).
